Pathway figure: The biosynthetic pathway of indolic and aliphatic glucosinolate and the main genes involved in Arabidopsis thaliana
Paper: Jasmonic acid and glucose synergistically modulate the accumulation of glucosinolates in Arabidopsis thaliana . Rongfang Guo, et al. J Exp Bot. 2013 Dec;64(18):5707-5719. PMC3871825, F4
